Type: protein
Organism: Homo sapiens

Targets:
[this protein] up-regulates the quantity of UBB by cleavage. PMID 26235645
[this protein] up-regulates the quantity of UBC by cleavage. PMID 26235645
[this protein] up-regulates the quantity of Ubiquitin (protein family) by cleavage. PMID 26235645

Regulator: OTULIN
Identifier: Q96BN8
Protein name: Ubiquitin thioesterase otulin